7-cyano-7-deazaguanine biosynthesis in Staphylococcus aureus (strain COL)

Class: Purine metabolism

Member: 7-cyano-7-deazaguanine synthase, gene queC (SACOL0772), UniProt Q5HHV8, EC 6.3.4.20
  7-carboxy-7-carbaguanine + NH4(+) + 2 ATP => 7-cyano-7-carbaguanine + 2 AMP + 2 diphosphate + 2 H(+) [RHEA:27982]
  7-carboxy-7-carbaguanine + ATP + H(+) => 7-carboxyadenylyl-7-carbaguanine + diphosphate [RHEA:85175]
  7-carboxyadenylyl-7-carbaguanine + NH4(+) => 7-amido-7-carbaguanine + AMP + 2 H(+) [RHEA:85179]
  7-amido-7-carbaguanine + ATP => 7-iminomethyladenylyl-7-carbaguanine + diphosphate [RHEA:85183]
  7-iminomethyladenylyl-7-carbaguanine => 7-cyano-7-carbaguanine + AMP + H(+) [RHEA:85187]
  Cofactors: Zn(2+)
  Evidence for the pathway: by sequence model
